EC 3.2.1.143: poly(ADP-ribose) glycohydrolase

Class: Hydrolases (EC 3.-.-.-) > Glycosylases (EC 3.2.-.-) > Glycosidases, i.e. enzymes hydrolyzing O- and S-glycosyl compounds (EC 3.2.1.-)
Reaction catalysed:
- [(1''->2')-ADP-alpha-D-ribose](n) + H2O = [(1''->2')-ADP-alpha-D-ribose](n-1) + ADP-D-ribose
Rhea reactions: [(1''->2')-ADP-alpha-D-ribose](n) + H2O = [(1''->2')-ADP-alpha-D-ribose](n-1) + ADP-D-ribose (RHEA:52216)
Comments:
- Specific to (1''-2') linkage of ribose-ribose bond of poly(ADP-D-ribose).
Cofactors recorded on its proteins: Mg(2+) (7), Mn(2+) (1)

Swiss-Prot proteins (17 in 12 organisms):
- Arabidopsis thaliana (Mouse-ear cress): PARG1 (Q9SKB3), PARG2 (Q8VYA1)
- Bos taurus (Bovine): ADPRS (Q3SYV9), PARG (O02776)
- Caenorhabditis elegans: parg-1 (Q867X0), parg-2 (Q9N5L4)
- Danio rerio (Zebrafish) (Brachydanio rerio): adprs (Q66HT8)
- Drosophila melanogaster (Fruit fly): Parg (O46043)
- Gallus gallus (Chicken): ADPRS (Q5ZI51)
- Homo sapiens (Human): ADPRS (Q9NX46), PARG (Q86W56)
- Latimeria chalumnae (Coelacanth): adprs (H3BCW1)
- Mus musculus (Mouse): Adprs (Q8CG72), Parg (O88622)
- Rattus norvegicus (Rat): Parg (Q9QYM2)
- Tetrahymena thermophila: I6L8L7
- Xenopus tropicalis (Western clawed frog) (Silurana tropicalis): adprs (Q28FQ6)
